Organism: Geobacillus stearothermophilus (Bacillus stearothermophilus)

Regulator: Arginine repressor, gene argR, UniProt O31408
  Location: Cytoplasm
  Function: Regulates arginine biosynthesis genes.

Sub-pathway: L-ornithine and N-acetyl-L-glutamate from L-glutamate and N(2)-acetyl-L-ornithine (cyclic)
Step 1 of 1: Arginine biosynthesis bifunctional protein ArgJ, gene argJ, UniProt Q07908, EC 2.3.1.35, 2.3.1.1
  N(2)-acetyl-L-ornithine + L-glutamate = N-acetyl-L-glutamate + L-ornithine [RHEA:15349] PMID:10931207
  L-glutamate + acetyl-CoA = N-acetyl-L-glutamate + CoA + H(+) [RHEA:24292] PMID:10931207
  Regulation: Competitively inhibited by L-ornithine.
  Location: Cytoplasm
  Function: Catalyzes two activities which are involved in the cyclic version of arginine biosynthesis: the synthesis of N-acetylglutamate from glutamate and acetyl-CoA as the acetyl donor, and of ornithine by transacetylation between N(2)-acetylornithine and glutamate.
  Evidence for the pathway: by sequence model

Sub-pathway: N(2)-acetyl-L-ornithine from L-glutamate
Step 1 of 4: Arginine biosynthesis bifunctional protein ArgJ, gene argJ, UniProt Q07908, EC 2.3.1.35, 2.3.1.1
  N(2)-acetyl-L-ornithine + L-glutamate = N-acetyl-L-glutamate + L-ornithine [RHEA:15349] PMID:10931207
  L-glutamate + acetyl-CoA = N-acetyl-L-glutamate + CoA + H(+) [RHEA:24292] PMID:10931207
  Regulation: Competitively inhibited by L-ornithine.
  Location: Cytoplasm
  Function: Catalyzes two activities which are involved in the cyclic version of arginine biosynthesis: the synthesis of N-acetylglutamate from glutamate and acetyl-CoA as the acetyl donor, and of ornithine by transacetylation between N(2)-acetylornithine and glutamate.
  Evidence for the pathway: by sequence model
Step 2 of 4: Acetylglutamate kinase, gene argB, UniProt Q07905, EC 2.7.2.8
  N-acetyl-L-glutamate + ATP = N-acetyl-L-glutamyl 5-phosphate + ADP [RHEA:14629]
  Location: Cytoplasm
  Function: Catalyzes the ATP-dependent phosphorylation of N-acetyl-L-glutamate.
  Evidence for the pathway: by sequence model
Step 3 of 4: N-acetyl-gamma-glutamyl-phosphate reductase, gene argC, UniProt Q07906, EC 1.2.1.38
  N-acetyl-L-glutamate 5-semialdehyde + phosphate + NADP(+) = N-acetyl-L-glutamyl 5-phosphate + NADPH + H(+) [RHEA:21588]
  Location: Cytoplasm
  Evidence for the pathway: by sequence model
Step 4 of 4: Acetylornithine aminotransferase, gene argD, UniProt Q07907, EC 2.6.1.11
  N(2)-acetyl-L-ornithine + 2-oxoglutarate = N-acetyl-L-glutamate 5-semialdehyde + L-glutamate [RHEA:18049]
  Cofactors: pyridoxal 5'-phosphate
  Location: Cytoplasm
  Evidence for the pathway: by sequence model

Sub-pathway: carbamoyl phosphate from bicarbonate
Step 1 of 1: Carbamoyl phosphate synthase arginine-specific small chain, gene carA, UniProt P54324, EC 6.3.5.5
  hydrogencarbonate + L-glutamine + 2 ATP + H2O = carbamoyl phosphate + L-glutamate + 2 ADP + phosphate + 2 H(+) [RHEA:18633] PMID:9370352
  L-glutamine + H2O = L-glutamate + NH4(+) [RHEA:15889]
  Function: Small subunit of the glutamine-dependent carbamoyl phosphate synthetase (CPSase). CPSase catalyzes the formation of carbamoyl phosphate from the ammonia moiety of glutamine, carbonate, and phosphate donated by ATP, constituting the first step of the biosynthetic pathway leading to arginine and/or urea. The small subunit (glutamine amidotransferase) binds and cleaves glutamine to supply the large subunit with the substrate ammonia.
  Evidence for the pathway: by sequence model
Step 1 of 1: Carbamoyl phosphate synthase arginine-specific large chain, gene carB, UniProt Q9ZB63, EC 6.3.4.16, 6.3.5.5
  hydrogencarbonate + L-glutamine + 2 ATP + H2O = carbamoyl phosphate + L-glutamate + 2 ADP + phosphate + 2 H(+) [RHEA:18633]
  hydrogencarbonate + NH4(+) + 2 ATP = carbamoyl phosphate + 2 ADP + phosphate + 2 H(+) [RHEA:18029]
  Cofactors: Mg(2+), Mn(2+)
  Evidence for the pathway: by sequence model
Step 1 of 1: Carbamoyl phosphate synthase pyrimidine-specific large chain, gene pyrAB, UniProt O50302, EC 6.3.4.16, 6.3.5.5
  hydrogencarbonate + L-glutamine + 2 ATP + H2O = carbamoyl phosphate + L-glutamate + 2 ADP + phosphate + 2 H(+) [RHEA:18633]
  hydrogencarbonate + NH4(+) + 2 ATP = carbamoyl phosphate + 2 ADP + phosphate + 2 H(+) [RHEA:18029]
  Cofactors: Mg(2+), Mn(2+)
  Evidence for the pathway: by sequence model

Sub-pathway: L-arginine from L-ornithine and carbamoyl phosphate
Step 1 of 3: Ornithine carbamoyltransferase, gene argF, UniProt Q9ZB62, EC 2.1.3.3
  carbamoyl phosphate + L-ornithine = L-citrulline + phosphate + H(+) [RHEA:19513]
  Location: Cytoplasm

Pathway: L-arginine biosynthesis (amino-acid biosynthesis) in Geobacillus stearothermophilus (Bacillus stearothermophilus).
